Naled
organism not stated, Comparative Toxicogenomics Database, MeSH D009267

Naled results in decreased expression of:
- CCL2, KDR (PMID 21788198)

Naled results in decreased activity of protein:
- ACHE (PMID 21251949)

Naled affects the expression of:
- PLAUR (PMID 21788198)
